Tumor Necrosis Factor-like Weak Inducer of Apoptosis (TWEAK) activates proinflammatory signaling pathways and gene expression through the activation of TGF-beta activated kinase 1
Tumor Necrosis Factor-like Weak Inducer of Apoptosis (TWEAK) activates proinflammatory signaling pathways and gene expression through the activation of TGF-beta activated kinase 1. Mukesh Kumar, et al. J Immunol. ;182(4):2439-2448. PMC2652039, F8

Binding of TWEAK to Fn14 receptors leads to the activation of TAK1 and Akt through recruitment of TRAF-1, 2, 3, and/or 5 proteins. Activated TAK1 and Akt then phosphorylate and activate IKKβ in IKK complex leading to the activation NF-κB through canonical pathway. Activated TAK1 can also activate JNK1 and p38 MAPK which in their turn activates AP-1. Increased activation of NF-κB and AP-1 leads to the increased expression of proinflammatory genes.

Possible Homo sapiens genes, matched automatically to the figure's text: TRAF3, TRAF1, TRAF5, TRAF2, CCL2, VCAM1
Possible Mus musculus genes, matched automatically to the figure's text: Traf3, Traf1, Traf5, Traf2, Ccl2
